MNXR193875: reaction in the MetaNetX namespace

Reaction: H(+) [side 1] + ADP [side 1] + a phosphatidylethanolamine [side 2] + phosphate [side 1] = ATP [side 1] + a phosphatidylethanolamine [side 1] + H2O [side 1]
Mass and charge balanced. Transport between compartments.
EC numbers: 7.6.2

The same reaction in each source database:
- MetaCyc RXN-22392: a phosphatidylethanolamine [inside] + ATP [inside] + H2O [inside] => a phosphatidylethanolamine [outside] + ADP [inside] + phosphate [inside] + H+ [inside]
